Palustrine
KEGG compound C10608

## Properties
* Formula: C17H31N3O2
* Exact mass: 309.2416
* Mol weight: 309.45

## Cross-references
* CAS: 22324-44-3
* PubChem: 12791
* ChEBI: 7902
* KNApSAcK: C00002353
* NIKKAJI: J23.976C
